# NKX2-8 (NK2 homeobox 8)

Organism: Homo sapiens
Source: CollecTRI
Content: signed transcription factor to target gene interactions collected from curated and text-mined resources

Targets with no sign in the literature, counted as activated by default (2):
- AFP (alpha fetoprotein): GOA; PMID 9446603
- AKIP1 (A-kinase interacting protein 1): ExTRI; PMID 23604637
